Relations of Homo sapiens ANKRD42 in Comparative Toxicogenomics Database, through Pathway Commons

ANKRD42 is affected by Arsenic [PMID 25304211]; Lactic Acid [PMID 30851411]; aflatoxin B1 [PMID 30157460]; all-trans-retinoic acid [PMID 23724009]; benzo[a]pyrene [PMID 30157460]; benzo[e]pyrene [PMID 30157460]; bisphenol A [PMID 25047013]; butanal [PMID 26079696]; gallic acid [PMID 34408198]; methapyrilene [PMID 30157460]; methylisothiazolinone [PMID 31629900]; ozone [PMID 35430440]; pentanal [PMID 26079696]; sunitinib [PMID 31533062]; urethane [PMID 28818685]; vorinostat [PMID 27188386].